Organism: Homo sapiens
Source: ICELLNET v2

Ligand -> receptor pairs (+ joins subunits):
SPX -> GALR2 (PMID 30305242, 24517231)
SPX -> GALR3 (PMID 30305242, 24517231)

Ligand-side genes: SPX (Spexin)
Receptor genes: GALR2 (Galanin receptor type 2); GALR3 (Galanin receptor type 3)

Signalling family: Hormone